Relations of Homo sapiens ULK1 in Comparative Toxicogenomics Database, through Pathway Commons
This database curates links between chemicals and genes. Its gene-to-gene pairs are inferred by rule, often only because both genes are linked to the same chemical, so the cited papers may not show a direct effect.

ULK1 changes the state of BECN2 [PMID 27305347]; GPRASP1 [PMID 27305347].
ULK1 has its expression controlled by ATG13 [PMID 27629431]; ATG7 [PMID 27629431]; MIR106A [PMID 29743969]; TP53 [PMID 30742880].
ULK1 has its state changed by AQP7 [PMID 11972053, 32406909]; AQP9 [PMID 11972053, 19341753, 32406909]; AS3MT [PMID 28537708, 32406909]; CTSL [PMID 23968587, 32406909]; GSTO1 [PMID 16930657, 32406909]; PNP [PMID 12928150, 19248796, 32406909]; SLCO1B1 [PMID 16479312, 32406909]; TP53 [PMID 33070465].
ULK1 is affected by (+)-Tetrandrine [PMID 25266202, 26822499]; (-)-anisomycin [PMID 27629431]; 17beta-estradiol [PMID 15757668]; 2,2',5,5'-tetrachlorobiphenyl [PMID 29518472]; 2,3,7,8-tetrachlorodibenzodioxine [PMID 21570461, 22298810, 22574217, 24680724, 36029422]; 2-methylcholine [PMID 21179406]; 3-chloropropane-1,2-diol [PMID 35149085]; 3-methyladenine [PMID 29518472, 35149085, 37329965]; AICA ribonucleotide [PMID 33070465]; Arsenic [PMID 25304211]; Copper [PMID 24690739]; FR900359 [PMID 37730182]; N-acetyl-L-cysteine [PMID 27106530, 33002460]; N-benzyloxycarbonyl-L-leucyl-L-leucyl-L-leucinal [PMID 27629431]; N-methyl-4-phenylpyridinium [PMID 36629037]; Nonidet P-40 [PMID 26552463]; Resveratrol [PMID 23557933]; acadesine [PMID 33002460]; aflatoxin B1 [PMID 30157460]; all-trans-retinoic acid [PMID 23724009, 29743969]; alpha-amanitin [PMID 37329965]; antimycin A [PMID 27629431]; aristolochic acid A [PMID 33212167]; arsenite(3-) [PMID 32406909, 34929507]; artesunate [PMID 33002460].
ULK1 is affected by benzo[a]pyrene [PMID 27901495, 30157460]; bisphenol A [PMID 31601247]; butanal [PMID 26079696]; caffeine [PMID 35688186]; calcitriol [PMID 16002434]; cannabidiol [PMID 30096889]; capsaicin [PMID 36044967]; carbon disulfide [PMID 24887698]; cobalt dichloride [PMID 19320972]; copper(II) sulfate [PMID 19549813]; coumarin [PMID 35688186]; cucurbitacin E [PMID 27106530]; cycloheximide [PMID 27629431]; cyclosporin A [PMID 25562108]; cypermethrin [PMID 27704156]; dexamethasone [PMID 25047013]; dinitrogen [PMID 27629431]; diosgenin [PMID 35149085]; disulfiram [PMID 24690739]; dorsomorphin [PMID 27629431, 28025121, 33002460, 37329965]; fulvestrant [PMID 31601247]; garcinol [PMID 36629037]; imatinib methanesulfonate [PMID 35182693]; metformin [PMID 32589349]; myxothiazol [PMID 27629431].
ULK1 is affected by oligomycin [PMID 27629431]; ozone [PMID 27206323, 35430440]; paracetamol [PMID 26690555, 29067470, 33387578]; pioglitazone [PMID 32589349]; promethazine [PMID 31682805]; rotenone [PMID 27629431, 31926197]; sirolimus [PMID 29518472, 33070465, 37329965]; sodium arsenite [PMID 34032870]; testosterone [PMID 33359661]; trans-piceid [PMID 31926197]; urethane [PMID 28818685]; valproic acid [PMID 25979313, 29154799].
ULK1 is in a complex with G3BP1.